Lipopolysaccharide biosynthesis in Xanthomonas campestris pv. campestris (strain 8004)

Class: Bacterial outer membrane biogenesis

Member: 2-dehydro-3-deoxyphosphooctonate aldolase, gene kdsA (XC_2533), UniProt Q4UTP0, EC 2.5.1.55
  D-arabinose 5-phosphate + phosphoenolpyruvate + H2O = 3-deoxy-alpha-D-manno-2-octulosonate-8-phosphate + phosphate [RHEA:14053]
  Location: Cytoplasm
  Evidence for the pathway: by sequence model
Member: 3-deoxy-manno-octulosonate cytidylyltransferase, gene kdsB (XC_1997), UniProt Q4UV63, EC 2.7.7.38
  3-deoxy-alpha-D-manno-oct-2-ulosonate + CTP = CMP-3-deoxy-beta-D-manno-octulosonate + diphosphate [RHEA:23448]
  Location: Cytoplasm
  Evidence for the pathway: by sequence model
